Phosphatidylethanolamine biosynthesis in Pseudomonas putida (strain ATCC 700007 / DSM 6899 / JCM 31910 / BCRC 17059 / LMG 24140 / F1)

Class: Phospholipid metabolism

Sub-pathway: phosphatidylethanolamine from CDP-diacylglycerol
Step 2 of 2: Phosphatidylserine decarboxylase proenzyme, gene psd (Pput_4784), UniProt A5W9U4, EC 4.1.1.65
  a 1,2-diacyl-sn-glycero-3-phospho-L-serine + H(+) = a 1,2-diacyl-sn-glycero-3-phosphoethanolamine + CO2 [RHEA:20828]
  Cofactors: pyruvate
  Location: Cell membrane; Peripheral membrane protein
  Function: Catalyzes the formation of phosphatidylethanolamine (PtdEtn) from phosphatidylserine (PtdSer).
  Evidence for the pathway: by sequence model
